Compound: Datiscetin
KEGG compound C10036
Also called: 3,5,7,2'-Tetrahydroxyflavone

[Properties]
* Formula: C15H10O6
* Exact mass: 286.0477
* Mol weight: 286.2363

[Classification]
* Lipids > PK  Polyketides > PK12 Flavonoids > PK1211 Flavones and Flavonols
* Phytochemical compounds > Flavonoids > Flavonoids > Flavonols

[Cross-references]
* CAS: 480-15-9
* PubChem: 12222
* ChEBI: 75107
* LIPIDMAPS: LMPK12111622
* KNApSAcK: C00004562
* PDB-CCD: CC6[PDBj]
* 3DMET: B03479
* NIKKAJI: J6.162J
